Thymidine exchange in an organism that the file does not name
Subsystem of OptFlux repository model iAK692, a genome-scale metabolic model of an organism that the file does not name. It holds 2 reactions.

1. Thymidine transport via diffusion (extracellular to periplasm) (THMDtex)
   thymidine [cytosol] <-> thymidine [extra_organism] Closed in the default model.

Boundary reactions, extra_organism, closed by default: thymidine.